FREM1 (FRAS1 related extracellular matrix 1)
Homo sapiens, CollecTRI2

Regulator class: other regulator or complex
Content: signed links from curated resources and from text mining of abstracts (ExTRI2); counts in brackets are statements of an increase or a decrease

Activated targets (1):
- NPNT (nephronectin): SIGNOR (2 up, 0 down); PMID 22613833
